Automatic matches of the figure's words to Homo sapiens gene names (unchecked): PAM

Caption: GGPP geranylgeranyl diphosphate, TS taxa-4(5),11(12)-diene synthase, T5OH taxoid 5α-hydroxylase, TCPR Taxus cytochrome P450 reductase, T5AT and TAX19 taxoid 5-O-acetyltransferase, T13OH taxoid 13α-hydroxylase, T10OH taxoid 10β-hydroxylase, T9OH taxoid 9α-hydroxylase, T2OH taxoid 2α-hydroxylase, T7OH taxoid 7β-hydroxylase, T1OH taxoid 1β-hydroxylase, TBT taxoid 2α-O-benzoyltransferase, DBAT 10-deacetylbaccatin 10β-O-acetyltransferase, BAPT 13-O-(3-amino-3-phenylpropanoyl) transferase, T2′OH taxoid 2′-hydroxylase, DBTNBT N-debenzoyl-2′-deoxytaxol N-benzoyltransferase, PAM phenylalanine aminomutase. Dashed lines represent the proposed steps and unknown enzymes were marked in red. New formed groups in compounds were marked with red. Tri-oxygenated taxoids were speculated as the hypothetical intermediates and hydroxylation modification at C9 catalyzed by T9OH was proposed as the fourth oxidation reaction step in the biosynthetic pathway of Taxol
Paper: Biosynthesis of the highly oxygenated tetracyclic core skeleton of Taxol. Chengshuai Yang, et al. Nat Commun. 2024;15(NA). PMC10942993, F1
Pathway figure: Previously reported and supposed reactions involved in the biosynthesis of taxoids
